Organism: Homo sapiens

Regulation collected from pathway and interaction resources:
AR (Androgen receptor) regulates transcription of [this gene product] [HTRIdb; PMID 20610535]

Intercellular roles and location: cell surface, plasma membrane transmembrane, receptor, transmembrane, transmembrane predicted

Target: TRIL
Identifier: Q7L0X0
Protein name: TLR4 interactor with leucine rich repeats